Regulon: DeoR regulon
Organism: Lactobacillus reuteri JCM 1112
Source: RegPrecise 3
Regulator type: Transcription factor
Regulation mode: repressor
Size: 6 genes in 2 operons
Method: comparative genomics reconstruction; positions are relative to the first gene's start codon
Biological process: Deoxynucleoside utilization
Effector: Deoxyribose-5-phosphate
Regulator family: SorC
Regulator locus tag: LAR_0109
Regulog: DeoR - Lactobacillaceae

Regulated operons:
Operon deoC-deoB-pdp-deoD-deoR
  Site: ATGAAAACGCATTCAA at -39 (score 5.6)
  deoC (LAR_0105): Deoxyribose-phosphate aldolase (EC 4.1.2.4)
  deoB (LAR_0106): Phosphopentomutase (EC 5.4.2.7)
  pdp (LAR_0107): Thymidine phosphorylase
  deoD (LAR_0108): Purine nucleoside phosphorylase (EC 2.4.2.1)
  deoR (LAR_0109): Deoxynucleoside utilization transcriptional regulator DeoR, SorC family
Operon nupC
  Site: ATGACAGCGTTTTCAT at -251 (score 5.2)
  nupC (LAR_0095): Pyrimidine-nucleoside Na+(H+) cotransporter
